Compound: D-Homo-17a-oxaandrosta-4,6-diene-3,17-dione
KEGG compound C15386

## Properties
* Formula: C19H24O3
* Exact mass: 300.1725
* Mol weight: 300.39

## Cross-references
* PubChem: 17396383
* ChEBI: 79887
* J-GLOBAL: J2.794.315B
